# (+)-Pronuciferine
KEGG compound C09611

## Properties
* Formula: C19H21NO3
* Exact mass: 311.1521
* Mol weight: 311.37

## Cross-references
* CAS: 2128-60-1
* PubChem: 11802
* ChEBI: 42
* KNApSAcK: C00001905
* J-GLOBAL: J20.736E
